Pathway Express analysis of the host response to IBV infection in the trachea of susceptible birds (Line 15I)
The early immune response to infection of chickens with Infectious Bronchitis Virus (IBV) in susceptible and resistant birds. Jacqueline Smith, et al. BMC Vet Res. 2015;11:256. PMC4600211, F2

Pathway Express analysis of the host response to IBV infection in the trachea of susceptible birds (Line 15I). Many genes involved in antigen processing and presentation (a) and in the Toll-like receptor pathway (b) can be seen to be up-regulated (shown in red)

Possible Homo sapiens genes, matched automatically to the figure's text: IFNG, TAP2, CANX, CALR, B2M, CTSB, CTSS, CD4, CD74, TLR2, RAC1, IL19, TIRAP, TLR6, FADD, LBP, CD14, MYD88, TAB2, TLR4, IRAK4, TRAF6, CD40, CD80, CTSK, CPO, TLR9, IRF3, TRAF3
